Organism: Arabidopsis thaliana
Source: GreenCells
Tissue: shoot apex

Markers from single-cell data (lncRNA) (3):
- STRG.7041
- STRG.17604
- STRG.13682

Cell type: Guard  cells, shoot apex
